Ortholog: maltose operon periplasmic protein
KEGG ortholog K05775
Symbol: malM

Functional classification
KEGG Orthology (KO) > Not Included in Pathway or Brite > Poorly characterized > General function prediction only

Genes in model organisms
Escherichia coli K-12 MG1655: malM
